(6R)-L-erythro-5,6,7,8-tetrahydrobiopterin + L-phenylalanine + O2 = (6R)-L-erythro-6,7-dihydrobiopterin + L-tyrosine + H2O
Rhea reaction RHEA:30787

Participants:
- (6R)-L-erythro-5,6,7,8-tetrahydrobiopterin [sapropterin]: CHEBI:59560; formula C9H15N5O3, charge 0; SMILES C[C@H](O)[C@H](O)[C@H]1CNc2nc(N)[nH]c(=O)c2N1
- L-phenylalanine [L-phenylalanine zwitterion]: CHEBI:58095; formula C9H11NO2, charge 0; SMILES [NH3+][C@@H](Cc1ccccc1)C(=O)[O-]
- O2 [dioxygen]: CHEBI:15379; formula O2, charge 0; SMILES O=O
- (6R)-L-erythro-6,7-dihydrobiopterin: CHEBI:43120; formula C9H13N5O3, charge 0; SMILES C[C@H](O)[C@H](O)[C@H]1CNC2=NC(N)=NC(=O)C2=N1
- L-tyrosine [L-tyrosine zwitterion]: CHEBI:58315; formula C9H11NO3, charge 0; SMILES [NH3+][C@@H](Cc1ccc(O)cc1)C(=O)[O-]
- H2O [water]: CHEBI:15377; formula H2O, charge 0; SMILES O
Reaction SMILES (left to right): [H][C@]1([C@@H](O)[C@H](C)O)CNC2=C(N1)C(=O)N/C(N)=N\2.[NH3+][C@@H](CC1=CC=CC=C1)C(=O)[O-].O=O>>C[C@H](O)[C@H](O)[C@H]1CNC2=NC(N)=NC(=O)C2=N1.[NH3+][C@@H](CC1=CC=C(O)C=C1)C(=O)[O-].[H]O[H]
Status: approved, chemically balanced.
Cross-references: KEGG R01795
